Candidate Homo sapiens genes, from OCR of the figure and alias matching: E2F1, MT-RNR2, RNR2, MT-RNR1, RNR1

Caption: Model of p21-mediated restriction of HIV-1 and related lentiviruses in macrophages. p21 inhibits E2F1 expression. The RNR2 transactivation is consequently inhibited. The RNR2 down-regulation decreases the dNTPs biosynthesis. The HIV-1 cDNA synthesis is blocked due the unavailability of dNTPs for reverse transcription (RT) catalysis.
Paper: p21-mediated RNR2 repression restricts HIV-1 replication in macrophages by inhibiting dNTP biosynthesis pathway. Awatef Allouch, et al. Proc Natl Acad Sci U S A. 2013 Oct 15;110(42):E3997-E4006. PMC3801060, F6
Pathway figure: Model of p21-mediated restriction of HIV-1 and related lentiviruses in macrophages
